Methionine Salvage

A scenario is the conversion of a defined substrate into a defined product. Each reaction list is pooled over the scenarios named above it and their alternative paths, so a single conversion may use only some of its reactions.

Scenario: Methylthioadenosine to Methionine (2 paths)
  H2O + 5-Methylthioadenosine <=> Adenine + 5-Methylthio-D-ribose (EC 3.2.2.16, 3.2.2.9)
  ATP + 5-Methylthio-D-ribose <=> ADP + H+ + methylthioribose-1-phosphate (EC 2.7.1.100)
  methylthioribose-1-phosphate <=> methylthioribulose-1-phosphate (EC 5.3.1.23)
  methylthioribulose-1-phosphate => H2O + 2,3-diketo5-methylthio-1-phosphopentane (EC 4.2.1.109)
  2,3-diketo5-methylthio-1-phosphopentane <=> 2-Hydroxy-3-keto-5-methylthiopentenyl-1-phosphate (EC 3.1.3.77, 5.3.2.5)
  H2O + 2-Hydroxy-3-keto-5-methylthiopentenyl-1-phosphate => Phosphate + 1,2-dihydroxy-3-keto-5-methylthiopentene (EC 3.1.3.77, 3.1.3.87)
  O2 + 1,2-dihydroxy-3-keto-5-methylthiopentene => Formate + 2 H+ + 4-methylthio 2-oxobutyrate (EC 1.13.11.54)
  L-Glutamate + 4-methylthio 2-oxobutyrate <=> 2-Oxoglutarate + L-Methionine (EC 2.6.1.5, 2.6.1.57)
  Phosphate + 5-Methylthioadenosine <=> Adenine + methylthioribose-1-phosphate (EC 2.4.2.28)